Zinc undecylenate (JAN/USP)
KEGG drug D01124
Also called: Zinc undecylenate (TN)

Properties
Formula: (C11H19O2)2. Zn
Exact mass: 430.2062
Mol weight: 431.91

Efficacy
Antifungal

Classification
Anatomical Therapeutic Chemical (ATC) classification > D DERMATOLOGICALS > D01 ANTIFUNGALS FOR DERMATOLOGICAL USE > D01A ANTIFUNGALS FOR TOPICAL USE > D01AE Other antifungals for topical use > D01AE04 Undecylenic acid
Classification of Japanese OTC drugs > Agents for integumentary system > 58 Ringworm drugs
Risk category of Japanese OTC drugs > Third-class OTC drugs > Inorganic and organic chemicals > Undecylenic acid

Comment
ATC code: D01AE04
Chemical structure group: DG00373

Cross-references
CAS: 557-08-4
PubChem: 7848187
ChEBI: 32313
LigandBox: D01124
NIKKAJI: J6.479C
